Kinase: FGFR2 (fibroblast growth factor receptor 2)
Species: Homo sapiens
Database: PhosphoSitePlus kinase-substrate dataset
Notation: residue and position, then seven residues on each side, with modifiable residues in lower case

Substrates (6):
- PTEN (phosphatase and tensin homolog): Y240 RREDKFMyFEFPQPL in PTEN_C2 (in vivo and in vitro)
- FGFR2 (fibroblast growth factor receptor 2): Y769 TLTTNEEyLDLSQPL (in vitro)
- TFRC (transferrin receptor): Y20 FGGEPLsytRFsLAR (in vivo)
- GRB2 (growth factor receptor bound protein 2): Y160 QVPQQPtyVQALFDF (in vitro)
- CTNNB1 (catenin beta 1): Y142 AVVNLINyQDDAELA (in vivo and in vitro)
- GLO1 (glyoxalase I): Y136 GIAVPDVysACkRFE in Glyoxalase (in vivo)
